One subsystem of iECNA114_1301, a genome-scale metabolic model of Escherichia coli NA114: 14 reactions and 21 genes.
The model file names no subsystems; reactions are grouped by the subsystem or pathway that their identifiers have in BiGG, VMH, KEGG or MetaCyc, so a group may be only a fragment of its pathway.

1. Fumarate reductase, EC 1.3.99.1
   2-Demethylmenaquinol 8 + Fumarate -> 2-Demethylmenaquinone 8 + Succinate  (cytosol)
   Genes: frdD and frdC and frdB and frdA

2. Succinyl-CoA synthetase (ADP-forming), EC 6.2.1.5
   ATP + CoA + Succinate <-> ADP + Phosphate + Succinyl-CoA  (cytosol)
   Genes: sucC and sucD

3. Fumarase, EC 4.2.1.2
   Fumarate + H2O <-> L-Malate  (cytosol)
   Genes: fumA or fumC

4. Malate dehydrogenase, EC 1.1.1.37, 1.1.1.299
   L-Malate + NAD+ <-> H+ + NADH + Oxaloacetate  (cytosol)
   Genes: mdh

5. Citrate synthase, EC 2.3.3.16, 2.3.3.1, 2.3.3.3
   Acetyl-CoA + H2O + Oxaloacetate -> Citrate + CoA + H+  (cytosol)
   Genes: gltA

6. Aconitase (half-reaction A, Citrate hydro-lyase), EC 4.2.1.3
   Citrate <-> Cis-Aconitate + H2O  (cytosol)
   Genes: acnB or acnA

7. Aconitase (half-reaction B, Isocitrate hydro-lyase), EC 4.2.1.3
   Cis-Aconitate + H2O <-> Isocitrate  (cytosol)
   Genes: acnB or acnA

8. Isocitrate dehydrogenase (NADP), EC 1.1.1.42
   Isocitrate + NADP+ <-> 2-Oxoglutarate + CO2 + NADPH  (cytosol)
   Genes: icdA

9. 2-Oxogluterate dehydrogenase, EC 1.2.1.52, 2.3.1.61, 1.8.1.4, 1.2.4.2
   2-Oxoglutarate + CoA + NAD+ -> CO2 + NADH + Succinyl-CoA  (cytosol)
   Genes: lpdA and sucA1 and sucB1

10. Citrate lyase, EC 4.1.3.6
   Citrate -> Acetate + Oxaloacetate  (cytosol)
   Genes: (citF and citE and citD) and citA1

11. Malate oxidase, EC 1.1.5.4
   L-Malate + O2 <-> Hydrogen peroxide + Oxaloacetate  (cytosol)

12. Malate dehydrogenase (ubiquinone 8 as acceptor)
   L-Malate + Ubiquinone-8 -> Oxaloacetate + Ubiquinol-8  (cytosol)
   Genes: yojH

13. Malate dehydrogenase (menaquinone 8 as acceptor)
   L-Malate + Menaquinone 8 -> Menaquinol 8 + Oxaloacetate  (cytosol)
   Genes: yojH

14. Fumarate reductase
   Fumarate + Menaquinol 8 -> Menaquinone 8 + Succinate  (cytosol)
   Genes: frdD and frdC and frdB and frdA

Genes: acnB, acnA, lpdA, sucA1, sucB1, citF, citE, citD, citA1, gltA, frdD, frdC, frdB, frdA, fumA, fumC, icdA, mdh, yojH, sucC, sucD

Subsystem: Citric Acid Cycle